Organism: Lactobacillus fermentum IFO 3956
Source: RegPrecise 3
Regulator type: RNA regulatory element
Size: 1 genes in 1 operons
Method: comparative genomics reconstruction; positions are relative to the first gene's start codon

Regulated operons:
Operon metK
  Element: GTTATGAAGCAATTC... at -90 (score 41.5)
  metK (LAF_1358): S-adenosylmethionine synthetase (EC 2.5.1.6)

Regulon: SMK_box_riboswitch regulon
Biological process: Methionine metabolism
Effector: S-adenosylmethionine
Regulator family: RF01767
Regulog: SMK_box_riboswitch - Lactobacillaceae
